ZBTB46: innate immunity interactions
Curated in InnateDB. Organism: Homo sapiens.

ZBTB46 interacts with AP2A1 (physical association). anti bait coimmunoprecipitation, epithelial cell, embryonic kidney cell line, PMID 26186194
ZBTB46 interacts with BTRC (physical association). anti bait coimmunoprecipitation, epithelial cell, embryonic kidney cell line, PMID 26186194
ZBTB46 interacts with EHMT1 (physical association). anti bait coimmunoprecipitation, epithelial cell, embryonic kidney cell line, PMID 26186194
ZBTB46 interacts with EHMT2 (physical association). anti bait coimmunoprecipitation, epithelial cell, embryonic kidney cell line, PMID 26186194
ZBTB46 interacts with FBXL17 (physical association). anti bait coimmunoprecipitation, epithelial cell, embryonic kidney cell line, PMID 26186194
ZBTB46 interacts with FBXO21 (physical association). anti bait coimmunoprecipitation, epithelial cell, embryonic kidney cell line, PMID 26186194
ZBTB46 interacts with FBXW11 (physical association). anti bait coimmunoprecipitation, epithelial cell, embryonic kidney cell line, PMID 26186194
ZBTB46 interacts with SUFU (physical association). anti bait coimmunoprecipitation, epithelial cell, embryonic kidney cell line, PMID 26186194
ZBTB46 interacts with WIZ (physical association). anti bait coimmunoprecipitation, epithelial cell, embryonic kidney cell line, PMID 26186194
ZBTB46 interacts with ZBTB10 (physical association). anti bait coimmunoprecipitation, epithelial cell, embryonic kidney cell line, PMID 26186194